MNXR157466: Folylpolyglutamatesynthetase(5mthf)

Reaction: Pentaglutamylfolate(5-methyl-THF) + 4 ADP + 4 phosphate = (6S)-5-methyl-5,6,7,8-tetrahydrofolate + 4 ATP + 4 L-glutamate
Not balanced or not checked.
Compounds:
- Pentaglutamylfolate(5-methyl-THF) (MNXM1091987; biggM:5mthf5glu)
- ADP (MNXM40333; chebi:456216), C10H12N5O10P2, charge -3, SMILES NC1=NC=NC2=C1N=CN2[C@@H]1O[C@H](COP(=O)([O-])OP(=O)([O-])[O-])[C@@H](O)[C@H]1O
- phosphate (MNXM9; chebi:43474), HO4P, charge -2, SMILES [H]OP(=O)([O-])[O-]
- (6S)-5-methyl-5,6,7,8-tetrahydrofolate (MNXM1363963; chebi:18608), C20H23N7O6, charge -2, SMILES CN1C2=C(N=C(N)NC2=O)NC[C@@H]1CNC1=CC=C(C(=O)N[C@@H](CCC(=O)[O-])C(=O)[O-])C=C1
- ATP (MNXM3; chebi:30616), C10H12N5O13P3, charge -4, SMILES NC1=NC=NC2=C1N=CN2[C@@H]1O[C@H](COP(=O)([O-])OP(=O)([O-])OP(=O)([O-])[O-])[C@@H](O)[C@H]1O
- L-glutamate (MNXM741173; chebi:29985), C5H8NO4, charge -1, SMILES [NH3+][C@@H](CCC(=O)[O-])C(=O)[O-]

The same reaction in each source database:
- BiGG FPGSa (Folylpolyglutamatesynthetase(5mthf)): 4 ADP C10H12N5O10P2 + 4 H+ + 4 Phosphate + Pentaglutamylfolate(5-methyl-THF) = 5-Methyltetrahydrofolate + 4 ATP C10H12N5O13P3 + 4 L-Glutamate
